MNXR132195: subtilisin

Reaction: Succinyl-Ala-Ala-Pro-Met (MNXM169141) + 4-nitroaniline (MNXM2087) = Succinyl-Ala-Ala-Pro-Met-p-nitroanilide (MNXM169142) + H2O (WATER)
Not balanced or not checked.
EC numbers: 3.4.21.62 (subtilisin)

The same reaction in each source database:
- SABIO-RK 13638: H2O + Succinyl-Ala-Ala-Pro-Met-p-nitroanilide = 4-Nitroaniline + Succinyl-Ala-Ala-Pro-Met
